# Kazal-type serine protease inhibitor domain-containing protein 1
KEGG ortholog K25568
Symbol: KAZALD1

Functional classification:
KEGG Orthology (KO) > Not Included in Pathway or Brite > Unclassified: signaling and cellular processes > Signaling proteins

Genes in model organisms:
Homo sapiens (human): KAZALD1
Mus musculus (house mouse): Kazald1
Rattus norvegicus (rat): Kazald1
Danio rerio (zebrafish): kazald3, kazald2

References:
Shibata Y et al. Role of a new member of IGFBP superfamily, IGFBP-rP10, in proliferation and differentiation of osteoblastic cells. Biochem Biophys Res Commun 325:1194-200 (2004) doi:10.1016/j.bbrc.2004.10.157
